Retinol metabolism in Mesocricetus auratus (Golden hamster)

Class: Cofactor metabolism

Member: Aldehyde dehydrogenase 1A1, gene ALDH1A1, UniProt P86886, EC 1.2.1.19, 1.2.1.28, 1.2.1.3, 1.2.1.36
  an aldehyde + NAD(+) + H2O => a carboxylate + NADH + 2 H(+) [RHEA:16185]
  all-trans-retinal + NAD(+) + H2O => all-trans-retinoate + NADH + 2 H(+) [RHEA:42080]
  9-cis-retinal + NAD(+) + H2O => 9-cis-retinoate + NADH + 2 H(+) [RHEA:42084]
  11-cis-retinal + NAD(+) + H2O => 11-cis-retinoate + NADH + 2 H(+) [RHEA:47132]
  13-cis-retinal + NAD(+) + H2O => 13-cis-retinoate + NADH + 2 H(+) [RHEA:67332]
  3-deoxyglucosone + NAD(+) + H2O => 2-dehydro-3-deoxy-D-gluconate + NADH + 2 H(+) [RHEA:67244]
  (E)-4-hydroxynon-2-enal + NAD(+) + H2O => (E)-4-hydroxynon-2-enoate + NADH + 2 H(+) [RHEA:67248]
  malonaldehyde + NAD(+) + H2O => 3-oxopropanoate + NADH + 2 H(+) [RHEA:67252]
  hexanal + NAD(+) + H2O => hexanoate + NADH + 2 H(+) [RHEA:67276]
  propanal + NAD(+) + H2O => propanoate + NADH + 2 H(+) [RHEA:67256]
  acetaldehyde + NAD(+) + H2O => acetate + NADH + 2 H(+) [RHEA:25294]
  benzaldehyde + NAD(+) + H2O => benzoate + NADH + 2 H(+) [RHEA:11840]
  4-aminobutanal + NAD(+) + H2O => 4-aminobutanoate + NADH + 2 H(+) [RHEA:19105]
  D-glyceraldehyde + NAD(+) + H2O => (R)-glycerate + NADH + 2 H(+) [RHEA:30783]
  acrolein + NAD(+) + H2O => acrylate + NADH + 2 H(+) [RHEA:69084]
  butanal + NAD(+) + H2O => butanoate + NADH + 2 H(+) [RHEA:69088]
  pentanal + NAD(+) + H2O => pentanoate + NADH + 2 H(+) [RHEA:69092]
  heptanal + NAD(+) + H2O => heptanoate + NADH + 2 H(+) [RHEA:44108]
  octanal + NAD(+) + H2O => octanoate + NADH + 2 H(+) [RHEA:44100]
  nonanal + NAD(+) + H2O => nonanoate + NADH + 2 H(+) [RHEA:69759]
  decanal + NAD(+) + H2O => decanoate + NADH + 2 H(+) [RHEA:44104]
  undecanal + NAD(+) + H2O => undecanoate + NADH + 2 H(+) [RHEA:88099]
  dodecanoate + NADH + 2 H(+) => dodecanal + NAD(+) + H2O [RHEA:44168]
  tridecanal + NAD(+) + H2O => tridecanoate + NADH + 2 H(+) [RHEA:88103]
  (Z)-hept-4-enal + NAD(+) + H2O => (Z)-hept-4-enoate + NADH + 2 H(+) [RHEA:88111]
  (E)-non-2-enal + NAD(+) + H2O => (E)-non-2-enoate + NADH + 2 H(+) [RHEA:69767]
  (E)-cinnamaldehyde + NAD(+) + H2O => (E)-cinnamate + NADH + 2 H(+) [RHEA:88115]
  3-phenylpropanal + NAD(+) + H2O => 3-phenylpropanoate + NADH + 2 H(+) [RHEA:88119]
  Location: Cytoplasm, cytosol. Cell projection, axon
  Function: Cytosolic dehydrogenase that catalyzes the NAD(+)-dependent irreversible oxidation of a wide range of aldehydes to their corresponding carboxylic acid (By similarity). Functions downstream of retinol dehydrogenases and catalyzes the oxidation of retinaldehyde into retinoic acid, the second step in the oxidation of retinol/vitamin A into retinoic acid. This pathway is crucial to control the levels of retinol and retinoic acid, two important molecules which excess can be teratogenic and cytotoxic (By similarity). Also oxidizes aldehydes resulting from lipid peroxidation like (E)-4-hydroxynon-2-enal/HNE, malonaldehyde and hexanal that form protein adducts and are highly cytotoxic. By participating for instance to the clearance of (E)-4-hydroxynon-2-enal/HNE in the lens epithelium prevents the formation of HNE-protein adducts and lens opacification. Also functions downstream of fructosamine-3-kinase in the fructosamine degradation pathway by catalyzing the oxidation of 3-deoxyglucosone, the carbohydrate product of fructosamine 3-phosphate decomposition, which is itself a potent glycating agent that may react with lysine and arginine side-chains of proteins (By similarity). Also has an aminobutyraldehyde dehydrogenase activity and is probably part of an alternative pathway for the biosynthesis of GABA/4-aminobutanoate in midbrain, thereby playing a role in GABAergic synaptic transmission (By similarity). Displays enzymatic activity toward a variety of aldehyde odorant substrates in vitro and may contribute to odorant metabolism (By similarity).
  Evidence for the pathway: by similarity
Member: Cytochrome P450 1A1, gene CYP1A1, UniProt Q00557, EC 1.14.14.1, 4.2.1.152
  an alcohol + oxidized [NADPH--hemoprotein reductase] + H2O + H(+) => an organic molecule + reduced [NADPH--hemoprotein reductase] + O2 [RHEA:17149]
  estrone + reduced [NADPH--hemoprotein reductase] + O2 => 2-hydroxyestrone + oxidized [NADPH--hemoprotein reductase] + H2O + H(+) [RHEA:47208]
  estrone + reduced [NADPH--hemoprotein reductase] + O2 => 4-hydroxyestrone + oxidized [NADPH--hemoprotein reductase] + H2O + H(+) [RHEA:47292]
  estrone + reduced [NADPH--hemoprotein reductase] + O2 => 6alpha-hydroxyestrone + oxidized [NADPH--hemoprotein reductase] + H2O + H(+) [RHEA:47308]
  estrone + reduced [NADPH--hemoprotein reductase] + O2 => 15alpha-hydroxyestrone + oxidized [NADPH--hemoprotein reductase] + H2O + H(+) [RHEA:47312]
  estrone + reduced [NADPH--hemoprotein reductase] + O2 => 16alpha-hydroxyestrone + oxidized [NADPH--hemoprotein reductase] + H2O + H(+) [RHEA:47204]
  17beta-estradiol + reduced [NADPH--hemoprotein reductase] + O2 => 2-hydroxy-17beta-estradiol + oxidized [NADPH--hemoprotein reductase] + H2O + H(+) [RHEA:47212]
  17beta-estradiol + reduced [NADPH--hemoprotein reductase] + O2 => 4-hydroxy-17beta-estradiol + oxidized [NADPH--hemoprotein reductase] + H2O + H(+) [RHEA:47280]
  17beta-estradiol + reduced [NADPH--hemoprotein reductase] + O2 => 6alpha-hydroxy-17beta-estradiol + oxidized [NADPH--hemoprotein reductase] + H2O + H(+) [RHEA:47284]
  17beta-estradiol + reduced [NADPH--hemoprotein reductase] + O2 => 7alpha-hydroxy-17beta-estradiol + oxidized [NADPH--hemoprotein reductase] + H2O + H(+) [RHEA:47288]
  17beta-estradiol + reduced [NADPH--hemoprotein reductase] + O2 => 15alpha-hydroxy-17beta-estradiol + oxidized [NADPH--hemoprotein reductase] + H2O + H(+) [RHEA:47276]
  (5Z,8Z,11Z)-eicosatrienoate + reduced [NADPH--hemoprotein reductase] + O2 => 19-hydroxy-(5Z,8Z,11Z)-eicosatrienoate + oxidized [NADPH--hemoprotein reductase] + H2O + H(+) [RHEA:50076]
  (5Z,8Z,11Z,14Z)-eicosatetraenoate + reduced [NADPH--hemoprotein reductase] + O2 => 16-hydroxy-(5Z,8Z,11Z,14Z)-eicosatetraenoate + oxidized [NADPH--hemoprotein reductase] + H2O + H(+) [RHEA:49972]
  (5Z,8Z,11Z,14Z)-eicosatetraenoate + reduced [NADPH--hemoprotein reductase] + O2 => 17-hydroxy-(5Z,8Z,11Z,14Z)-eicosatetraenoate + oxidized [NADPH--hemoprotein reductase] + H2O + H(+) [RHEA:49968]
  (5Z,8Z,11Z,14Z)-eicosatetraenoate + reduced [NADPH--hemoprotein reductase] + O2 => 18-hydroxy-(5Z,8Z,11Z,14Z)-eicosatetraenoate + oxidized [NADPH--hemoprotein reductase] + H2O + H(+) [RHEA:39811]
  (5Z,8Z,11Z,14Z)-eicosatetraenoate + reduced [NADPH--hemoprotein reductase] + O2 => 19-hydroxy-(5Z,8Z,11Z,14Z)-eicosatetraenoate + oxidized [NADPH--hemoprotein reductase] + H2O + H(+) [RHEA:39759]
  (5Z,8Z,11Z,14Z,17Z)-eicosapentaenoate + reduced [NADPH--hemoprotein reductase] + O2 => 19-hydroxy-(5Z,8Z,11Z,14Z,17Z)-eicosapentaenoate + oxidized [NADPH--hemoprotein reductase] + H2O + H(+) [RHEA:39787]
  (5Z,8Z,11Z,14Z)-eicosatetraenoate + reduced [NADPH--hemoprotein reductase] + O2 => (8R,9S)-epoxy-(5Z,11Z,14Z)-eicosatrienoate + oxidized [NADPH--hemoprotein reductase] + H2O + H(+) [RHEA:49884]
  (5Z,8Z,11Z,14Z)-eicosatetraenoate + reduced [NADPH--hemoprotein reductase] + O2 => (11R,12S)-epoxy-(5Z,8Z,14Z)-eicosatrienoate + oxidized [NADPH--hemoprotein reductase] + H2O + H(+) [RHEA:49880]
  (5Z,8Z,11Z,14Z)-eicosatetraenoate + reduced [NADPH--hemoprotein reductase] + O2 => (14S,15R)-epoxy-(5Z,8Z,11Z)-eicosatrienoate + oxidized [NADPH--hemoprotein reductase] + H2O + H(+) [RHEA:49856]
  (5Z,8Z,11Z,14Z)-eicosatetraenoate + reduced [NADPH--hemoprotein reductase] + O2 => (14R,15S)-epoxy-(5Z,8Z,11Z)-eicosatrienoate + oxidized [NADPH--hemoprotein reductase] + H2O + H(+) [RHEA:49860]
  (5Z,8Z,11Z,14Z,17Z)-eicosapentaenoate + reduced [NADPH--hemoprotein reductase] + O2 => (17R,18S)-epoxy-(5Z,8Z,11Z,14Z)-eicosatetraenoate + oxidized [NADPH--hemoprotein reductase] + H2O + H(+) [RHEA:39779]
  (4Z,7Z,10Z,13Z,16Z,19Z)-docosahexaenoate + reduced [NADPH--hemoprotein reductase] + O2 => (19S,20R)-epoxy-(4Z,7Z,10Z,13Z,16Z)-docosapentaenoate + oxidized [NADPH--hemoprotein reductase] + H2O + H(+) [RHEA:52124]
  (4Z,7Z,10Z,13Z,16Z,19Z)-docosahexaenoate + reduced [NADPH--hemoprotein reductase] + O2 => (19R,20S)-epoxy-(4Z,7Z,10Z,13Z,16Z)-docosapentaenoate + oxidized [NADPH--hemoprotein reductase] + H2O + H(+) [RHEA:52120]
  all-trans-retinol + reduced [NADPH--hemoprotein reductase] + O2 => all-trans-retinal + oxidized [NADPH--hemoprotein reductase] + 2 H2O + H(+) [RHEA:42092]
  all-trans-retinal + reduced [NADPH--hemoprotein reductase] + O2 => all-trans-retinoate + oxidized [NADPH--hemoprotein reductase] + H2O + 2 H(+) [RHEA:42088]
  (13S)-hydroperoxy-(9Z,11E)-octadecadienoate => 13-oxo-(9Z,11E)-octadecadienoate + H2O [RHEA:48716]
  (12S)-hydroperoxy-(5Z,8Z,10E,14Z)-eicosatetraenoate => 12-oxo-(5Z,8Z,10E,14Z)-eicosatetraenoate + H2O [RHEA:37947]
  (15S)-hydroperoxy-(5Z,8Z,11Z,13E)-eicosatetraenoate => 15-oxo-(5Z,8Z,11Z,13E)-eicosatetraenoate + H2O [RHEA:48636]
  (5S)-hydroperoxy-(6E,8Z,11Z,14Z)-eicosatetraenoate => 5-oxo-(6E,8Z,11Z,14Z)-eicosatetraenoate + H2O [RHEA:48632]
  Cofactors: heme
  Location: Endoplasmic reticulum membrane; Peripheral membrane protein. Mitochondrion inner membrane; Peripheral membrane protein. Microsome membrane; Peripheral membrane protein. Cytoplasm
  Function: A cytochrome P450 monooxygenase involved in the metabolism of various endogenous substrates, including fatty acids, steroid hormones and vitamins. Mechanistically, uses molecular oxygen inserting one oxygen atom into a substrate, and reducing the second into a water molecule, with two electrons provided by NADPH via cytochrome P450 reductase (CPR; NADPH-ferrihemoprotein reductase). Catalyzes the hydroxylation of carbon-hydrogen bonds. Exhibits high catalytic activity for the formation of hydroxyestrogens from estrone (E1) and 17beta-estradiol (E2), namely 2-hydroxy E1 and E2, as well as D-ring hydroxylated E1 and E2 at the C15alpha and C16alpha positions. Displays different regioselectivities for polyunsaturated fatty acids (PUFA) hydroxylation. Catalyzes the epoxidation of double bonds of certain PUFA. Converts arachidonic acid toward epoxyeicosatrienoic acid (EET) regioisomers, 8,9-, 11,12-, and 14,15-EET, that function as lipid mediators in the vascular system. Displays an absolute stereoselectivity in the epoxidation of eicosapentaenoic acid (EPA) producing the 17(R),18(S) enantiomer. May play an important role in all-trans retinoic acid biosynthesis in extrahepatic tissues. Catalyzes two successive oxidative transformation of all-trans retinol to all-trans retinal and then to the active form all-trans retinoic acid. May also participate in eicosanoids metabolism by converting hydroperoxide species into oxo metabolites (lipoxygenase-like reaction, NADPH-independent).
  Evidence for the pathway: by similarity
Member: Cytochrome P450 1A2, gene CYP1A2, UniProt P24453, EC 1.14.14.1, 4.2.1.152
  an organic molecule + reduced [NADPH--hemoprotein reductase] + O2 => an alcohol + oxidized [NADPH--hemoprotein reductase] + H2O + H(+) [RHEA:17149]
  17beta-estradiol + reduced [NADPH--hemoprotein reductase] + O2 => 2-hydroxy-17beta-estradiol + oxidized [NADPH--hemoprotein reductase] + H2O + H(+) [RHEA:47212]
  17beta-estradiol + reduced [NADPH--hemoprotein reductase] + O2 => 4-hydroxy-17beta-estradiol + oxidized [NADPH--hemoprotein reductase] + H2O + H(+) [RHEA:47280]
  estrone + reduced [NADPH--hemoprotein reductase] + O2 => 2-hydroxyestrone + oxidized [NADPH--hemoprotein reductase] + H2O + H(+) [RHEA:47208]
  estrone + reduced [NADPH--hemoprotein reductase] + O2 => 4-hydroxyestrone + oxidized [NADPH--hemoprotein reductase] + H2O + H(+) [RHEA:47292]
  cholesterol + reduced [NADPH--hemoprotein reductase] + O2 => 25-hydroxycholesterol + oxidized [NADPH--hemoprotein reductase] + H2O + H(+) [RHEA:50256]
  all-trans-retinol + reduced [NADPH--hemoprotein reductase] + O2 => all-trans-retinal + oxidized [NADPH--hemoprotein reductase] + 2 H2O + H(+) [RHEA:42092]
  all-trans-retinal + reduced [NADPH--hemoprotein reductase] + O2 => all-trans-retinoate + oxidized [NADPH--hemoprotein reductase] + H2O + 2 H(+) [RHEA:42088]
  (5Z,8Z,11Z,14Z)-eicosatetraenoate + reduced [NADPH--hemoprotein reductase] + O2 => (14R,15S)-epoxy-(5Z,8Z,11Z)-eicosatrienoate + oxidized [NADPH--hemoprotein reductase] + H2O + H(+) [RHEA:49860]
  (5Z,8Z,11Z,14Z)-eicosatetraenoate + reduced [NADPH--hemoprotein reductase] + O2 => (14S,15R)-epoxy-(5Z,8Z,11Z)-eicosatrienoate + oxidized [NADPH--hemoprotein reductase] + H2O + H(+) [RHEA:49856]
  (5Z,8Z,11Z,14Z,17Z)-eicosapentaenoate + reduced [NADPH--hemoprotein reductase] + O2 => (17R,18S)-epoxy-(5Z,8Z,11Z,14Z)-eicosatetraenoate + oxidized [NADPH--hemoprotein reductase] + H2O + H(+) [RHEA:39779]
  (4Z,7Z,10Z,13Z,16Z,19Z)-docosahexaenoate + reduced [NADPH--hemoprotein reductase] + O2 => (19R,20S)-epoxy-(4Z,7Z,10Z,13Z,16Z)-docosapentaenoate + oxidized [NADPH--hemoprotein reductase] + H2O + H(+) [RHEA:52120]
  (5S)-hydroperoxy-(6E,8Z,11Z,14Z)-eicosatetraenoate => 5-oxo-(6E,8Z,11Z,14Z)-eicosatetraenoate + H2O [RHEA:48632]
  (12S)-hydroperoxy-(5Z,8Z,10E,14Z)-eicosatetraenoate => 12-oxo-(5Z,8Z,10E,14Z)-eicosatetraenoate + H2O [RHEA:37947]
  (15S)-hydroperoxy-(5Z,8Z,11Z,13E)-eicosatetraenoate => 15-oxo-(5Z,8Z,11Z,13E)-eicosatetraenoate + H2O [RHEA:48636]
  (13S)-hydroperoxy-(9Z,11E)-octadecadienoate => 13-oxo-(9Z,11E)-octadecadienoate + H2O [RHEA:48716]
  (5Z,8Z,11Z,14Z)-eicosatetraenoate + reduced [NADPH--hemoprotein reductase] + O2 => 13-hydroxy-(5Z,8Z,11Z,14Z)-eicosatetraenoate + oxidized [NADPH--hemoprotein reductase] + H2O + H(+) [RHEA:52292]
  (5Z,8Z,11Z,14Z)-eicosatetraenoate + reduced [NADPH--hemoprotein reductase] + O2 => 19-hydroxy-(5Z,8Z,11Z,14Z)-eicosatetraenoate + oxidized [NADPH--hemoprotein reductase] + H2O + H(+) [RHEA:39759]
  (9Z,12Z)-octadecadienoate + reduced [NADPH--hemoprotein reductase] + O2 => 11-hydroxy-(9Z,12Z)-octadecadienoate + oxidized [NADPH--hemoprotein reductase] + H2O + H(+) [RHEA:52284]
  Cofactors: heme
  Location: Endoplasmic reticulum membrane; Peripheral membrane protein. Microsome membrane; Peripheral membrane protein
  Evidence for the pathway: by similarity
